Pathway: peptidoglycan recycling
Organism: Thioalkalivibrio sulfidiphilus (strain HL-EbGR7)

Class: Cell wall biogenesis

Member: Beta-hexosaminidase, gene nagZ (Tgr7_1754), UniProt B8GSD2, EC 3.2.1.52
  Hydrolysis of terminal non-reducing N-acetyl-D-hexosamine residues in N-acetyl-beta-D-hexosaminides.
  Location: Cytoplasm
  Function: Plays a role in peptidoglycan recycling by cleaving the terminal beta-1,4-linked N-acetylglucosamine (GlcNAc) from peptide-linked peptidoglycan fragments, giving rise to free GlcNAc, anhydro-N-acetylmuramic acid and anhydro-N-acetylmuramic acid-linked peptides.
  Evidence for the pathway: by sequence model
